Protein: IGM (CD40 ligand)
Species: Homo sapiens
Database: PhosphoSitePlus regulatory sites
UniProt: P0DOX6

Modified sites with a known effect (1):
- K292 ubiquitylation: DQVQAEAkESGPTTY | domain C1-set | function: intracellular localization | note: localization in endoplasmic reticulum (ER) lumin | PMID 32127472
